MNXR164332: reaction in the MetaNetX namespace

Reaction: a holo-[glycyl-carrier protein] (MNXM1089875) + glycyl-5'-AMP (MNXM18249) = O-(S-glycylpantetheine-4'-phosphoryl)-L-serine residue (MNXM147978) + H(+) (MNXM1) + AMP (MNXM728294)
Mass and charge balanced.
Compounds:
- a holo-[glycyl-carrier protein] (MNXM1089875; metacycM:holo-Glycyl-Carrier-Proteins), C14H25N3O8PS*2, charge -1, SMILES [*]N[C@@H](COP(=O)([O-])OCC(C)(C)[C@@H](O)C(=O)NCCC(=O)NCCS)C([*])=O
- glycyl-5'-AMP (MNXM18249; chebi:42626), C12H17N6O8P, charge 0, SMILES NC1=NC=NC2=C1N=CN2[C@@H]1O[C@H](COP(=O)([O-])OC(=O)C[NH3+])[C@@H](O)[C@H]1O
- O-(S-glycylpantetheine-4'-phosphoryl)-L-serine residue (MNXM147978; chebi:144951), C16H29N4O9PS*2, charge 0, SMILES [*]N[C@@H](COP(=O)([O-])OCC(C)(C)[C@@H](O)C(=O)NCCC(=O)NCCSC(=O)C[NH3+])C([*])=O
- H(+) (MNXM1; mnx:PROTON), H, charge 1, SMILES [H+]
- AMP (MNXM728294; chebi:456215), C10H12N5O7P, charge -2, SMILES NC1=NC=NC2=C1N=CN2[C@@H]1O[C@H](COP(=O)([O-])[O-])[C@@H](O)[C@H]1O

The same reaction in each source database:
- MetaCyc RXN-19456: (glycyl)adenylate + a holo-[glycyl-carrier protein] => a glycyl-[glycyl-carrier protein] + AMP
